# Glycerol-3-phosphate dehydrogenase [NAD+], cytoplasmic (gene GPD1, UniProt Q5EA88, BMDBP00931) (part 21 of 47)

Organism: Bos taurus

## Pathways
De Novo Triacylglycerol Biosynthesis TG(14:1(9Z)/22:2(13Z,16Z)/22:5(4Z,7Z,10Z,13Z,16Z)) (SMP0073467); De Novo Triacylglycerol Biosynthesis TG(14:1(9Z)/22:2(13Z,16Z)/22:5(7Z,10Z,13Z,16Z,19Z)) (SMP0073468); De Novo Triacylglycerol Biosynthesis TG(14:1(9Z)/22:2(13Z,16Z)/22:6(4Z,7Z,10Z,13Z,16Z,19Z)) (SMP0073469); De Novo Triacylglycerol Biosynthesis TG(14:1(9Z)/22:2(13Z,16Z)/24:0) (SMP0073470); De Novo Triacylglycerol Biosynthesis TG(14:1(9Z)/22:2(13Z,16Z)/24:1(15Z)) (SMP0073471); De Novo Triacylglycerol Biosynthesis TG(14:1(9Z)/22:4(7Z,10Z,13Z,16Z)/22:4(7Z,10Z,13Z,16Z)) (SMP0073472); De Novo Triacylglycerol Biosynthesis TG(14:1(9Z)/22:4(7Z,10Z,13Z,16Z)/22:5(4Z,7Z,10Z,13Z,16Z)) (SMP0073473); De Novo Triacylglycerol Biosynthesis TG(14:1(9Z)/22:4(7Z,10Z,13Z,16Z)/22:5(7Z,10Z,13Z,16Z,19Z)) (SMP0073474); De Novo Triacylglycerol Biosynthesis TG(14:1(9Z)/22:4(7Z,10Z,13Z,16Z)/22:6(4Z,7Z,10Z,13Z,16Z,19Z)) (SMP0073475); De Novo Triacylglycerol Biosynthesis TG(14:1(9Z)/22:4(7Z,10Z,13Z,16Z)/24:0) (SMP0073476); De Novo Triacylglycerol Biosynthesis TG(14:1(9Z)/22:4(7Z,10Z,13Z,16Z)/24:1(15Z)) (SMP0073477); De Novo Triacylglycerol Biosynthesis TG(14:1(9Z)/22:5(4Z,7Z,10Z,13Z,16Z)/22:5(4Z,7Z,10Z,13Z,16Z)) (SMP0073478); De Novo Triacylglycerol Biosynthesis TG(14:1(9Z)/22:5(4Z,7Z,10Z,13Z,16Z)/22:5(7Z,10Z,13Z,16Z,19Z)) (SMP0073479); De Novo Triacylglycerol Biosynthesis TG(14:1(9Z)/22:5(4Z,7Z,10Z,13Z,16Z)/22:6(4Z,7Z,10Z,13Z,16Z,19Z)) (SMP0073480); De Novo Triacylglycerol Biosynthesis TG(14:1(9Z)/22:5(4Z,7Z,10Z,13Z,16Z)/24:0) (SMP0073481); De Novo Triacylglycerol Biosynthesis TG(14:1(9Z)/22:5(4Z,7Z,10Z,13Z,16Z)/24:1(15Z)) (SMP0073482); De Novo Triacylglycerol Biosynthesis TG(14:1(9Z)/22:5(7Z,10Z,13Z,16Z,19Z)/22:5(7Z,10Z,13Z,16Z,19Z)) (SMP0073483); De Novo Triacylglycerol Biosynthesis TG(14:1(9Z)/22:5(7Z,10Z,13Z,16Z,19Z)/22:6(4Z,7Z,10Z,13Z,16Z,19Z)) (SMP0073484); De Novo Triacylglycerol Biosynthesis TG(14:1(9Z)/22:5(7Z,10Z,13Z,16Z,19Z)/24:0) (SMP0073485); De Novo Triacylglycerol Biosynthesis TG(14:1(9Z)/22:5(7Z,10Z,13Z,16Z,19Z)/24:1(15Z)) (SMP0073486); De Novo Triacylglycerol Biosynthesis TG(14:1(9Z)/22:6(4Z,7Z,10Z,13Z,16Z,19Z)/22:6(4Z,7Z,10Z,13Z,16Z,19Z)) (SMP0073487); De Novo Triacylglycerol Biosynthesis TG(14:1(9Z)/22:6(4Z,7Z,10Z,13Z,16Z,19Z)/24:0) (SMP0073488); De Novo Triacylglycerol Biosynthesis TG(14:1(9Z)/22:6(4Z,7Z,10Z,13Z,16Z,19Z)/24:1(15Z)) (SMP0073489); De Novo Triacylglycerol Biosynthesis TG(14:1(9Z)/24:0/24:0) (SMP0073490); De Novo Triacylglycerol Biosynthesis TG(14:1(9Z)/24:0/24:1(15Z)) (SMP0073491); De Novo Triacylglycerol Biosynthesis TG(14:1(9Z)/24:1(15Z)/24:1(15Z)) (SMP0073492); De Novo Triacylglycerol Biosynthesis TG(15:0/15:0/15:0) (SMP0073493); De Novo Triacylglycerol Biosynthesis TG(15:0/15:0/16:0) (SMP0073494); De Novo Triacylglycerol Biosynthesis TG(15:0/15:0/16:1(9Z)) (SMP0073495); De Novo Triacylglycerol Biosynthesis TG(15:0/15:0/18:0) (SMP0073496); De Novo Triacylglycerol Biosynthesis TG(15:0/15:0/18:1(11Z)) (SMP0073497); De Novo Triacylglycerol Biosynthesis TG(15:0/15:0/18:1(9Z)) (SMP0073498); De Novo Triacylglycerol Biosynthesis TG(15:0/15:0/18:2(9Z,12Z)) (SMP0073499); De Novo Triacylglycerol Biosynthesis TG(15:0/15:0/18:3(6Z,9Z,12Z)) (SMP0073500); De Novo Triacylglycerol Biosynthesis TG(15:0/15:0/18:3(9Z,12Z,15Z)) (SMP0073501); De Novo Triacylglycerol Biosynthesis TG(15:0/15:0/18:4(6Z,9Z,12Z,15Z)) (SMP0073502); De Novo Triacylglycerol Biosynthesis TG(15:0/15:0/20:0) (SMP0073503); De Novo Triacylglycerol Biosynthesis TG(15:0/15:0/20:1(11Z)) (SMP0073504); De Novo Triacylglycerol Biosynthesis TG(15:0/15:0/20:2(11Z,14Z)) (SMP0073505); De Novo Triacylglycerol Biosynthesis TG(15:0/15:0/20:3(5Z,8Z,11Z)) (SMP0073506); De Novo Triacylglycerol Biosynthesis TG(15:0/15:0/20:3(8Z,11Z,14Z)) (SMP0073507); De Novo Triacylglycerol Biosynthesis TG(15:0/15:0/20:4(5Z,8Z,11Z,14Z)) (SMP0073508); De Novo Triacylglycerol Biosynthesis TG(15:0/15:0/20:4(8Z,11Z,14Z,17Z)) (SMP0073509); De Novo Triacylglycerol Biosynthesis TG(15:0/15:0/20:5(5Z,8Z,11Z,14Z,17Z)) (SMP0073510); De Novo Triacylglycerol Biosynthesis TG(15:0/15:0/22:0) (SMP0073511); De Novo Triacylglycerol Biosynthesis TG(15:0/15:0/22:1(13Z)) (SMP0073512); De Novo Triacylglycerol Biosynthesis TG(15:0/15:0/22:2(13Z,16Z)) (SMP0073513); De Novo Triacylglycerol Biosynthesis TG(15:0/15:0/22:4(7Z,10Z,13Z,16Z)) (SMP0073514); De Novo Triacylglycerol Biosynthesis TG(15:0/15:0/22:5(4Z,7Z,10Z,13Z,16Z)) (SMP0073515); De Novo Triacylglycerol Biosynthesis TG(15:0/15:0/22:5(7Z,10Z,13Z,16Z,19Z)) (SMP0073516); De Novo Triacylglycerol Biosynthesis TG(15:0/15:0/22:6(4Z,7Z,10Z,13Z,16Z,19Z)) (SMP0073517); De Novo Triacylglycerol Biosynthesis TG(15:0/15:0/24:0) (SMP0073518); De Novo Triacylglycerol Biosynthesis TG(15:0/15:0/24:1(15Z)) (SMP0073519); De Novo Triacylglycerol Biosynthesis TG(15:0/16:0/16:0) (SMP0073520); De Novo Triacylglycerol Biosynthesis TG(15:0/16:0/16:1(9Z)) (SMP0073521); De Novo Triacylglycerol Biosynthesis TG(15:0/16:0/18:0) (SMP0073522); De Novo Triacylglycerol Biosynthesis TG(15:0/16:0/18:1(11Z)) (SMP0073523); De Novo Triacylglycerol Biosynthesis TG(15:0/16:0/18:1(9Z)) (SMP0073524); De Novo Triacylglycerol Biosynthesis TG(15:0/16:0/18:2(9Z,12Z)) (SMP0073525); De Novo Triacylglycerol Biosynthesis TG(15:0/16:0/18:3(6Z,9Z,12Z)) (SMP0073526); De Novo Triacylglycerol Biosynthesis TG(15:0/16:0/18:3(9Z,12Z,15Z)) (SMP0073527); De Novo Triacylglycerol Biosynthesis TG(15:0/16:0/18:4(6Z,9Z,12Z,15Z)) (SMP0073528); De Novo Triacylglycerol Biosynthesis TG(15:0/16:0/20:0) (SMP0073529); De Novo Triacylglycerol Biosynthesis TG(15:0/16:0/20:1(11Z)) (SMP0073530); De Novo Triacylglycerol Biosynthesis TG(15:0/16:0/20:2(11Z,14Z)) (SMP0073531); De Novo Triacylglycerol Biosynthesis TG(15:0/16:0/20:3(5Z,8Z,11Z)) (SMP0073532); De Novo Triacylglycerol Biosynthesis TG(15:0/16:0/20:3(8Z,11Z,14Z)) (SMP0073533); De Novo Triacylglycerol Biosynthesis TG(15:0/16:0/20:4(5Z,8Z,11Z,14Z)) (SMP0073534); De Novo Triacylglycerol Biosynthesis TG(15:0/16:0/20:4(8Z,11Z,14Z,17Z)) (SMP0073535); De Novo Triacylglycerol Biosynthesis TG(15:0/16:0/20:5(5Z,8Z,11Z,14Z,17Z)) (SMP0073536); De Novo Triacylglycerol Biosynthesis TG(15:0/16:0/22:0) (SMP0073537); De Novo Triacylglycerol Biosynthesis TG(15:0/16:0/22:1(13Z)) (SMP0073538); De Novo Triacylglycerol Biosynthesis TG(15:0/16:0/22:2(13Z,16Z)) (SMP0073539); De Novo Triacylglycerol Biosynthesis TG(15:0/16:0/22:4(7Z,10Z,13Z,16Z)) (SMP0073540); De Novo Triacylglycerol Biosynthesis TG(15:0/16:0/22:5(4Z,7Z,10Z,13Z,16Z)) (SMP0073541); De Novo Triacylglycerol Biosynthesis TG(15:0/16:0/22:5(7Z,10Z,13Z,16Z,19Z)) (SMP0073542); De Novo Triacylglycerol Biosynthesis TG(15:0/16:0/22:6(4Z,7Z,10Z,13Z,16Z,19Z)) (SMP0073543); De Novo Triacylglycerol Biosynthesis TG(15:0/16:0/24:0) (SMP0073544); De Novo Triacylglycerol Biosynthesis TG(15:0/16:0/24:1(15Z)) (SMP0073545); De Novo Triacylglycerol Biosynthesis TG(15:0/16:1(9Z)/16:1(9Z)) (SMP0073546); De Novo Triacylglycerol Biosynthesis TG(15:0/16:1(9Z)/18:0) (SMP0073547); De Novo Triacylglycerol Biosynthesis TG(15:0/16:1(9Z)/18:1(11Z)) (SMP0073548); De Novo Triacylglycerol Biosynthesis TG(15:0/16:1(9Z)/18:1(9Z)) (SMP0073549); De Novo Triacylglycerol Biosynthesis TG(15:0/16:1(9Z)/18:2(9Z,12Z)) (SMP0073550); De Novo Triacylglycerol Biosynthesis TG(15:0/16:1(9Z)/18:3(6Z,9Z,12Z)) (SMP0073551); De Novo Triacylglycerol Biosynthesis TG(15:0/16:1(9Z)/18:3(9Z,12Z,15Z)) (SMP0073552); De Novo Triacylglycerol Biosynthesis TG(15:0/16:1(9Z)/18:4(6Z,9Z,12Z,15Z)) (SMP0073553); De Novo Triacylglycerol Biosynthesis TG(15:0/16:1(9Z)/20:0) (SMP0073554); De Novo Triacylglycerol Biosynthesis TG(15:0/16:1(9Z)/20:1(11Z)) (SMP0073555); De Novo Triacylglycerol Biosynthesis TG(15:0/16:1(9Z)/20:2(11Z,14Z)) (SMP0073556); De Novo Triacylglycerol Biosynthesis TG(15:0/16:1(9Z)/20:3(5Z,8Z,11Z)) (SMP0073557); De Novo Triacylglycerol Biosynthesis TG(15:0/16:1(9Z)/20:3(8Z,11Z,14Z)) (SMP0073558); De Novo Triacylglycerol Biosynthesis TG(15:0/16:1(9Z)/20:4(5Z,8Z,11Z,14Z)) (SMP0073559); De Novo Triacylglycerol Biosynthesis TG(15:0/16:1(9Z)/20:4(8Z,11Z,14Z,17Z)) (SMP0073560); De Novo Triacylglycerol Biosynthesis TG(15:0/16:1(9Z)/20:5(5Z,8Z,11Z,14Z,17Z)) (SMP0073561); De Novo Triacylglycerol Biosynthesis TG(15:0/16:1(9Z)/22:0) (SMP0073562); De Novo Triacylglycerol Biosynthesis TG(15:0/16:1(9Z)/22:1(13Z)) (SMP0073563); De Novo Triacylglycerol Biosynthesis TG(15:0/16:1(9Z)/22:2(13Z,16Z)) (SMP0073564); De Novo Triacylglycerol Biosynthesis TG(15:0/16:1(9Z)/22:4(7Z,10Z,13Z,16Z)) (SMP0073565); De Novo Triacylglycerol Biosynthesis TG(15:0/16:1(9Z)/22:5(4Z,7Z,10Z,13Z,16Z)) (SMP0073566); De Novo Triacylglycerol Biosynthesis TG(15:0/16:1(9Z)/22:5(7Z,10Z,13Z,16Z,19Z)) (SMP0073567); De Novo Triacylglycerol Biosynthesis TG(15:0/16:1(9Z)/22:6(4Z,7Z,10Z,13Z,16Z,19Z)) (SMP0073568); De Novo Triacylglycerol Biosynthesis TG(15:0/16:1(9Z)/24:0) (SMP0073569); De Novo Triacylglycerol Biosynthesis TG(15:0/16:1(9Z)/24:1(15Z)) (SMP0073570); De Novo Triacylglycerol Biosynthesis TG(15:0/18:0/18:0) (SMP0073571); De Novo Triacylglycerol Biosynthesis TG(15:0/18:0/18:1(11Z)) (SMP0073572); De Novo Triacylglycerol Biosynthesis TG(15:0/18:0/18:1(9Z)) (SMP0073573); De Novo Triacylglycerol Biosynthesis TG(15:0/18:0/18:2(9Z,12Z)) (SMP0073574); De Novo Triacylglycerol Biosynthesis TG(15:0/18:0/18:3(6Z,9Z,12Z)) (SMP0073575); De Novo Triacylglycerol Biosynthesis TG(15:0/18:0/18:3(9Z,12Z,15Z)) (SMP0073576); De Novo Triacylglycerol Biosynthesis TG(15:0/18:0/18:4(6Z,9Z,12Z,15Z)) (SMP0073577); De Novo Triacylglycerol Biosynthesis TG(15:0/18:0/20:0) (SMP0073578); De Novo Triacylglycerol Biosynthesis TG(15:0/18:0/20:1(11Z)) (SMP0073579); De Novo Triacylglycerol Biosynthesis TG(15:0/18:0/20:2(11Z,14Z)) (SMP0073580); De Novo Triacylglycerol Biosynthesis TG(15:0/18:0/20:3(5Z,8Z,11Z)) (SMP0073581); De Novo Triacylglycerol Biosynthesis TG(15:0/18:0/20:3(8Z,11Z,14Z)) (SMP0073582); De Novo Triacylglycerol Biosynthesis TG(15:0/18:0/20:4(5Z,8Z,11Z,14Z)) (SMP0073583); De Novo Triacylglycerol Biosynthesis TG(15:0/18:0/20:4(8Z,11Z,14Z,17Z)) (SMP0073584); De Novo Triacylglycerol Biosynthesis TG(15:0/18:0/20:5(5Z,8Z,11Z,14Z,17Z)) (SMP0073585); De Novo Triacylglycerol Biosynthesis TG(15:0/18:0/22:0) (SMP0073586); De Novo Triacylglycerol Biosynthesis TG(15:0/18:0/22:1(13Z)) (SMP0073587); De Novo Triacylglycerol Biosynthesis TG(15:0/18:0/22:2(13Z,16Z)) (SMP0073588); De Novo Triacylglycerol Biosynthesis TG(15:0/18:0/22:4(7Z,10Z,13Z,16Z)) (SMP0073589); De Novo Triacylglycerol Biosynthesis TG(15:0/18:0/22:5(4Z,7Z,10Z,13Z,16Z)) (SMP0073590); De Novo Triacylglycerol Biosynthesis TG(15:0/18:0/22:5(7Z,10Z,13Z,16Z,19Z)) (SMP0073591); De Novo Triacylglycerol Biosynthesis TG(15:0/18:0/22:6(4Z,7Z,10Z,13Z,16Z,19Z)) (SMP0073592); De Novo Triacylglycerol Biosynthesis TG(15:0/18:0/24:0) (SMP0073593); De Novo Triacylglycerol Biosynthesis TG(15:0/18:0/24:1(15Z)) (SMP0073594); De Novo Triacylglycerol Biosynthesis TG(15:0/18:1(11Z)/18:1(11Z)) (SMP0073595); De Novo Triacylglycerol Biosynthesis TG(15:0/18:1(11Z)/18:1(9Z)) (SMP0073596); De Novo Triacylglycerol Biosynthesis TG(15:0/18:1(11Z)/18:2(9Z,12Z)) (SMP0073597); De Novo Triacylglycerol Biosynthesis TG(15:0/18:1(11Z)/18:3(6Z,9Z,12Z)) (SMP0073598); De Novo Triacylglycerol Biosynthesis TG(15:0/18:1(11Z)/18:3(9Z,12Z,15Z)) (SMP0073599); De Novo Triacylglycerol Biosynthesis TG(15:0/18:1(11Z)/18:4(6Z,9Z,12Z,15Z)) (SMP0073600); De Novo Triacylglycerol Biosynthesis TG(15:0/18:1(11Z)/20:0) (SMP0073601); De Novo Triacylglycerol Biosynthesis TG(15:0/18:1(11Z)/20:1(11Z)) (SMP0073602); De Novo Triacylglycerol Biosynthesis TG(15:0/18:1(11Z)/20:2(11Z,14Z)) (SMP0073603); De Novo Triacylglycerol Biosynthesis TG(15:0/18:1(11Z)/20:3(5Z,8Z,11Z)) (SMP0073604); De Novo Triacylglycerol Biosynthesis TG(15:0/18:1(11Z)/20:3(8Z,11Z,14Z)) (SMP0073605); De Novo Triacylglycerol Biosynthesis TG(15:0/18:1(11Z)/20:4(5Z,8Z,11Z,14Z)) (SMP0073606); De Novo Triacylglycerol Biosynthesis TG(15:0/18:1(11Z)/20:4(8Z,11Z,14Z,17Z)) (SMP0073607); De Novo Triacylglycerol Biosynthesis TG(15:0/18:1(11Z)/20:5(5Z,8Z,11Z,14Z,17Z)) (SMP0073608); De Novo Triacylglycerol Biosynthesis TG(15:0/18:1(11Z)/22:0) (SMP0073609); De Novo Triacylglycerol Biosynthesis TG(15:0/18:1(11Z)/22:1(13Z)) (SMP0073610); De Novo Triacylglycerol Biosynthesis TG(15:0/18:1(11Z)/22:2(13Z,16Z)) (SMP0073611); De Novo Triacylglycerol Biosynthesis TG(15:0/18:1(11Z)/22:4(7Z,10Z,13Z,16Z)) (SMP0073612); De Novo Triacylglycerol Biosynthesis TG(15:0/18:1(11Z)/22:5(4Z,7Z,10Z,13Z,16Z)) (SMP0073613); De Novo Triacylglycerol Biosynthesis TG(15:0/18:1(11Z)/22:5(7Z,10Z,13Z,16Z,19Z)) (SMP0073614); De Novo Triacylglycerol Biosynthesis TG(15:0/18:1(11Z)/22:6(4Z,7Z,10Z,13Z,16Z,19Z)) (SMP0073615); De Novo Triacylglycerol Biosynthesis TG(15:0/18:1(11Z)/24:0) (SMP0073616); De Novo Triacylglycerol Biosynthesis TG(15:0/18:1(11Z)/24:1(15Z)) (SMP0073617); De Novo Triacylglycerol Biosynthesis TG(15:0/18:1(9Z)/18:1(9Z)) (SMP0073618); De Novo Triacylglycerol Biosynthesis TG(15:0/18:1(9Z)/18:2(9Z,12Z)) (SMP0073619); De Novo Triacylglycerol Biosynthesis TG(15:0/18:1(9Z)/18:3(6Z,9Z,12Z)) (SMP0073620); De Novo Triacylglycerol Biosynthesis TG(15:0/18:1(9Z)/18:3(9Z,12Z,15Z)) (SMP0073621); De Novo Triacylglycerol Biosynthesis TG(15:0/18:1(9Z)/18:4(6Z,9Z,12Z,15Z)) (SMP0073622); De Novo Triacylglycerol Biosynthesis TG(15:0/18:1(9Z)/20:0) (SMP0073623); De Novo Triacylglycerol Biosynthesis TG(15:0/18:1(9Z)/20:1(11Z)) (SMP0073624); De Novo Triacylglycerol Biosynthesis TG(15:0/18:1(9Z)/20:2(11Z,14Z)) (SMP0073625); De Novo Triacylglycerol Biosynthesis TG(15:0/18:1(9Z)/20:3(5Z,8Z,11Z)) (SMP0073626); De Novo Triacylglycerol Biosynthesis TG(15:0/18:1(9Z)/20:3(8Z,11Z,14Z)) (SMP0073627); De Novo Triacylglycerol Biosynthesis TG(15:0/18:1(9Z)/20:4(5Z,8Z,11Z,14Z)) (SMP0073628); De Novo Triacylglycerol Biosynthesis TG(15:0/18:1(9Z)/20:4(8Z,11Z,14Z,17Z)) (SMP0073629); De Novo Triacylglycerol Biosynthesis TG(15:0/18:1(9Z)/20:5(5Z,8Z,11Z,14Z,17Z)) (SMP0073630); De Novo Triacylglycerol Biosynthesis TG(15:0/18:1(9Z)/22:0) (SMP0073631); De Novo Triacylglycerol Biosynthesis TG(15:0/18:1(9Z)/22:1(13Z)) (SMP0073632); De Novo Triacylglycerol Biosynthesis TG(15:0/18:1(9Z)/22:2(13Z,16Z)) (SMP0073633); De Novo Triacylglycerol Biosynthesis TG(15:0/18:1(9Z)/22:4(7Z,10Z,13Z,16Z)) (SMP0073634); De Novo Triacylglycerol Biosynthesis TG(15:0/18:1(9Z)/22:5(4Z,7Z,10Z,13Z,16Z)) (SMP0073635); De Novo Triacylglycerol Biosynthesis TG(15:0/18:1(9Z)/22:5(7Z,10Z,13Z,16Z,19Z)) (SMP0073636); De Novo Triacylglycerol Biosynthesis TG(15:0/18:1(9Z)/22:6(4Z,7Z,10Z,13Z,16Z,19Z)) (SMP0073637); De Novo Triacylglycerol Biosynthesis TG(15:0/18:1(9Z)/24:0) (SMP0073638); De Novo Triacylglycerol Biosynthesis TG(15:0/18:1(9Z)/24:1(15Z)) (SMP0073639); De Novo Triacylglycerol Biosynthesis TG(15:0/18:2(9Z,12Z)/18:2(9Z,12Z)) (SMP0073640); De Novo Triacylglycerol Biosynthesis TG(15:0/18:2(9Z,12Z)/18:3(6Z,9Z,12Z)) (SMP0073641); De Novo Triacylglycerol Biosynthesis TG(15:0/18:2(9Z,12Z)/18:3(9Z,12Z,15Z)) (SMP0073642); De Novo Triacylglycerol Biosynthesis TG(15:0/18:2(9Z,12Z)/18:4(6Z,9Z,12Z,15Z)) (SMP0073643); De Novo Triacylglycerol Biosynthesis TG(15:0/18:2(9Z,12Z)/20:0) (SMP0073644); De Novo Triacylglycerol Biosynthesis TG(15:0/18:2(9Z,12Z)/20:1(11Z)) (SMP0073645); De Novo Triacylglycerol Biosynthesis TG(15:0/18:2(9Z,12Z)/20:2(11Z,14Z)) (SMP0073646); De Novo Triacylglycerol Biosynthesis TG(15:0/18:2(9Z,12Z)/20:3(5Z,8Z,11Z)) (SMP0073647); De Novo Triacylglycerol Biosynthesis TG(15:0/18:2(9Z,12Z)/20:3(8Z,11Z,14Z)) (SMP0073648); De Novo Triacylglycerol Biosynthesis TG(15:0/18:2(9Z,12Z)/20:4(5Z,8Z,11Z,14Z)) (SMP0073649); De Novo Triacylglycerol Biosynthesis TG(15:0/18:2(9Z,12Z)/20:4(8Z,11Z,14Z,17Z)) (SMP0073650); De Novo Triacylglycerol Biosynthesis TG(15:0/18:2(9Z,12Z)/20:5(5Z,8Z,11Z,14Z,17Z)) (SMP0073651); De Novo Triacylglycerol Biosynthesis TG(15:0/18:2(9Z,12Z)/22:0) (SMP0073652); De Novo Triacylglycerol Biosynthesis TG(15:0/18:2(9Z,12Z)/22:1(13Z)) (SMP0073653); De Novo Triacylglycerol Biosynthesis TG(15:0/18:2(9Z,12Z)/22:2(13Z,16Z)) (SMP0073654); De Novo Triacylglycerol Biosynthesis TG(15:0/18:2(9Z,12Z)/22:4(7Z,10Z,13Z,16Z)) (SMP0073655); De Novo Triacylglycerol Biosynthesis TG(15:0/18:2(9Z,12Z)/22:5(4Z,7Z,10Z,13Z,16Z)) (SMP0073656); De Novo Triacylglycerol Biosynthesis TG(15:0/18:2(9Z,12Z)/22:5(7Z,10Z,13Z,16Z,19Z)) (SMP0073657); De Novo Triacylglycerol Biosynthesis TG(15:0/18:2(9Z,12Z)/22:6(4Z,7Z,10Z,13Z,16Z,19Z)) (SMP0073658); De Novo Triacylglycerol Biosynthesis TG(15:0/18:2(9Z,12Z)/24:0) (SMP0073659); De Novo Triacylglycerol Biosynthesis TG(15:0/18:2(9Z,12Z)/24:1(15Z)) (SMP0073660); De Novo Triacylglycerol Biosynthesis TG(15:0/18:3(6Z,9Z,12Z)/18:3(6Z,9Z,12Z)) (SMP0073661); De Novo Triacylglycerol Biosynthesis TG(15:0/18:3(6Z,9Z,12Z)/18:3(9Z,12Z,15Z)) (SMP0073662); De Novo Triacylglycerol Biosynthesis TG(15:0/18:3(6Z,9Z,12Z)/18:4(6Z,9Z,12Z,15Z)) (SMP0073663); De Novo Triacylglycerol Biosynthesis TG(15:0/18:3(6Z,9Z,12Z)/20:0) (SMP0073664); De Novo Triacylglycerol Biosynthesis TG(15:0/18:3(6Z,9Z,12Z)/20:1(11Z)) (SMP0073665); De Novo Triacylglycerol Biosynthesis TG(15:0/18:3(6Z,9Z,12Z)/20:2(11Z,14Z)) (SMP0073666); De Novo Triacylglycerol Biosynthesis TG(15:0/18:3(6Z,9Z,12Z)/20:3(5Z,8Z,11Z)) (SMP0073667); De Novo Triacylglycerol Biosynthesis TG(15:0/18:3(6Z,9Z,12Z)/20:3(8Z,11Z,14Z)) (SMP0073668); De Novo Triacylglycerol Biosynthesis TG(15:0/18:3(6Z,9Z,12Z)/20:4(5Z,8Z,11Z,14Z)) (SMP0073669); De Novo Triacylglycerol Biosynthesis TG(15:0/18:3(6Z,9Z,12Z)/20:4(8Z,11Z,14Z,17Z)) (SMP0073670); De Novo Triacylglycerol Biosynthesis TG(15:0/18:3(6Z,9Z,12Z)/20:5(5Z,8Z,11Z,14Z,17Z)) (SMP0073671); De Novo Triacylglycerol Biosynthesis TG(15:0/18:3(6Z,9Z,12Z)/22:0) (SMP0073672); De Novo Triacylglycerol Biosynthesis TG(15:0/18:3(6Z,9Z,12Z)/22:1(13Z)) (SMP0073673); De Novo Triacylglycerol Biosynthesis TG(15:0/18:3(6Z,9Z,12Z)/22:2(13Z,16Z)) (SMP0073674); De Novo Triacylglycerol Biosynthesis TG(15:0/18:3(6Z,9Z,12Z)/22:4(7Z,10Z,13Z,16Z)) (SMP0073675); De Novo Triacylglycerol Biosynthesis TG(15:0/18:3(6Z,9Z,12Z)/22:5(4Z,7Z,10Z,13Z,16Z)) (SMP0073676); De Novo Triacylglycerol Biosynthesis TG(15:0/18:3(6Z,9Z,12Z)/22:5(7Z,10Z,13Z,16Z,19Z)) (SMP0073677); De Novo Triacylglycerol Biosynthesis TG(15:0/18:3(6Z,9Z,12Z)/22:6(4Z,7Z,10Z,13Z,16Z,19Z)) (SMP0073678); De Novo Triacylglycerol Biosynthesis TG(15:0/18:3(6Z,9Z,12Z)/24:0) (SMP0073679); De Novo Triacylglycerol Biosynthesis TG(15:0/18:3(6Z,9Z,12Z)/24:1(15Z)) (SMP0073680); De Novo Triacylglycerol Biosynthesis TG(15:0/18:3(9Z,12Z,15Z)/18:3(9Z,12Z,15Z)) (SMP0073681); De Novo Triacylglycerol Biosynthesis TG(15:0/18:3(9Z,12Z,15Z)/18:4(6Z,9Z,12Z,15Z)) (SMP0073682); De Novo Triacylglycerol Biosynthesis TG(15:0/18:3(9Z,12Z,15Z)/20:0) (SMP0073683); De Novo Triacylglycerol Biosynthesis TG(15:0/18:3(9Z,12Z,15Z)/20:1(11Z)) (SMP0073684); De Novo Triacylglycerol Biosynthesis TG(15:0/18:3(9Z,12Z,15Z)/20:2(11Z,14Z)) (SMP0073685); De Novo Triacylglycerol Biosynthesis TG(15:0/18:3(9Z,12Z,15Z)/20:3(5Z,8Z,11Z)) (SMP0073686); De Novo Triacylglycerol Biosynthesis TG(15:0/18:3(9Z,12Z,15Z)/20:3(8Z,11Z,14Z)) (SMP0073687); De Novo Triacylglycerol Biosynthesis TG(15:0/18:3(9Z,12Z,15Z)/20:4(5Z,8Z,11Z,14Z)) (SMP0073688); De Novo Triacylglycerol Biosynthesis TG(15:0/18:3(9Z,12Z,15Z)/20:4(8Z,11Z,14Z,17Z)) (SMP0073689); De Novo Triacylglycerol Biosynthesis TG(15:0/18:3(9Z,12Z,15Z)/20:5(5Z,8Z,11Z,14Z,17Z)) (SMP0073690); De Novo Triacylglycerol Biosynthesis TG(15:0/18:3(9Z,12Z,15Z)/22:0) (SMP0073691); De Novo Triacylglycerol Biosynthesis TG(15:0/18:3(9Z,12Z,15Z)/22:1(13Z)) (SMP0073692); De Novo Triacylglycerol Biosynthesis TG(15:0/18:3(9Z,12Z,15Z)/22:2(13Z,16Z)) (SMP0073693); De Novo Triacylglycerol Biosynthesis TG(15:0/18:3(9Z,12Z,15Z)/22:4(7Z,10Z,13Z,16Z)) (SMP0073694); De Novo Triacylglycerol Biosynthesis TG(15:0/18:3(9Z,12Z,15Z)/22:5(4Z,7Z,10Z,13Z,16Z)) (SMP0073695); De Novo Triacylglycerol Biosynthesis TG(15:0/18:3(9Z,12Z,15Z)/22:5(7Z,10Z,13Z,16Z,19Z)) (SMP0073696); De Novo Triacylglycerol Biosynthesis TG(15:0/18:3(9Z,12Z,15Z)/22:6(4Z,7Z,10Z,13Z,16Z,19Z)) (SMP0073697); De Novo Triacylglycerol Biosynthesis TG(15:0/18:3(9Z,12Z,15Z)/24:0) (SMP0073698); De Novo Triacylglycerol Biosynthesis TG(15:0/18:3(9Z,12Z,15Z)/24:1(15Z)) (SMP0073699); De Novo Triacylglycerol Biosynthesis TG(15:0/18:4(6Z,9Z,12Z,15Z)/18:4(6Z,9Z,12Z,15Z)) (SMP0073700); De Novo Triacylglycerol Biosynthesis TG(15:0/18:4(6Z,9Z,12Z,15Z)/20:0) (SMP0073701); De Novo Triacylglycerol Biosynthesis TG(15:0/18:4(6Z,9Z,12Z,15Z)/20:1(11Z)) (SMP0073702); De Novo Triacylglycerol Biosynthesis TG(15:0/18:4(6Z,9Z,12Z,15Z)/20:2(11Z,14Z)) (SMP0073703); De Novo Triacylglycerol Biosynthesis TG(15:0/18:4(6Z,9Z,12Z,15Z)/20:3(5Z,8Z,11Z)) (SMP0073704); De Novo Triacylglycerol Biosynthesis TG(15:0/18:4(6Z,9Z,12Z,15Z)/20:3(8Z,11Z,14Z)) (SMP0073705); De Novo Triacylglycerol Biosynthesis TG(15:0/18:4(6Z,9Z,12Z,15Z)/20:4(5Z,8Z,11Z,14Z)) (SMP0073706); De Novo Triacylglycerol Biosynthesis TG(15:0/18:4(6Z,9Z,12Z,15Z)/20:4(8Z,11Z,14Z,17Z)) (SMP0073707); De Novo Triacylglycerol Biosynthesis TG(15:0/18:4(6Z,9Z,12Z,15Z)/20:5(5Z,8Z,11Z,14Z,17Z)) (SMP0073708); De Novo Triacylglycerol Biosynthesis TG(15:0/18:4(6Z,9Z,12Z,15Z)/22:0) (SMP0073709); De Novo Triacylglycerol Biosynthesis TG(15:0/18:4(6Z,9Z,12Z,15Z)/22:1(13Z)) (SMP0073710); De Novo Triacylglycerol Biosynthesis TG(15:0/18:4(6Z,9Z,12Z,15Z)/22:2(13Z,16Z)) (SMP0073711); De Novo Triacylglycerol Biosynthesis TG(15:0/18:4(6Z,9Z,12Z,15Z)/22:4(7Z,10Z,13Z,16Z)) (SMP0073712); De Novo Triacylglycerol Biosynthesis TG(15:0/18:4(6Z,9Z,12Z,15Z)/22:5(4Z,7Z,10Z,13Z,16Z)) (SMP0073713); De Novo Triacylglycerol Biosynthesis TG(15:0/18:4(6Z,9Z,12Z,15Z)/22:5(7Z,10Z,13Z,16Z,19Z)) (SMP0073714); De Novo Triacylglycerol Biosynthesis TG(15:0/18:4(6Z,9Z,12Z,15Z)/22:6(4Z,7Z,10Z,13Z,16Z,19Z)) (SMP0073715); De Novo Triacylglycerol Biosynthesis TG(15:0/18:4(6Z,9Z,12Z,15Z)/24:0) (SMP0073716); De Novo Triacylglycerol Biosynthesis TG(15:0/18:4(6Z,9Z,12Z,15Z)/24:1(15Z)) (SMP0073717); De Novo Triacylglycerol Biosynthesis TG(15:0/20:0/20:0) (SMP0073718); De Novo Triacylglycerol Biosynthesis TG(15:0/20:0/20:1(11Z)) (SMP0073719); De Novo Triacylglycerol Biosynthesis TG(15:0/20:0/20:2(11Z,14Z)) (SMP0073720); De Novo Triacylglycerol Biosynthesis TG(15:0/20:0/20:3(5Z,8Z,11Z)) (SMP0073721); De Novo Triacylglycerol Biosynthesis TG(15:0/20:0/20:3(8Z,11Z,14Z)) (SMP0073722); De Novo Triacylglycerol Biosynthesis TG(15:0/20:0/20:4(5Z,8Z,11Z,14Z)) (SMP0073723); De Novo Triacylglycerol Biosynthesis TG(15:0/20:0/20:4(8Z,11Z,14Z,17Z)) (SMP0073724); De Novo Triacylglycerol Biosynthesis TG(15:0/20:0/20:5(5Z,8Z,11Z,14Z,17Z)) (SMP0073725); De Novo Triacylglycerol Biosynthesis TG(15:0/20:0/22:0) (SMP0073726); De Novo Triacylglycerol Biosynthesis TG(15:0/20:0/22:1(13Z)) (SMP0073727); De Novo Triacylglycerol Biosynthesis TG(15:0/20:0/22:2(13Z,16Z)) (SMP0073728); De Novo Triacylglycerol Biosynthesis TG(15:0/20:0/22:4(7Z,10Z,13Z,16Z)) (SMP0073729); De Novo Triacylglycerol Biosynthesis TG(15:0/20:0/22:5(4Z,7Z,10Z,13Z,16Z)) (SMP0073730); De Novo Triacylglycerol Biosynthesis TG(15:0/20:0/22:5(7Z,10Z,13Z,16Z,19Z)) (SMP0073731); De Novo Triacylglycerol Biosynthesis TG(15:0/20:0/22:6(4Z,7Z,10Z,13Z,16Z,19Z)) (SMP0073732); De Novo Triacylglycerol Biosynthesis TG(15:0/20:0/24:0) (SMP0073733); De Novo Triacylglycerol Biosynthesis TG(15:0/20:0/24:1(15Z)) (SMP0073734); De Novo Triacylglycerol Biosynthesis TG(15:0/20:1(11Z)/20:1(11Z)) (SMP0073735); De Novo Triacylglycerol Biosynthesis TG(15:0/20:1(11Z)/20:2(11Z,14Z)) (SMP0073736); De Novo Triacylglycerol Biosynthesis TG(15:0/20:1(11Z)/20:3(5Z,8Z,11Z)) (SMP0073737); De Novo Triacylglycerol Biosynthesis TG(15:0/20:1(11Z)/20:3(8Z,11Z,14Z)) (SMP0073738); De Novo Triacylglycerol Biosynthesis TG(15:0/20:1(11Z)/20:4(5Z,8Z,11Z,14Z)) (SMP0073739); De Novo Triacylglycerol Biosynthesis TG(15:0/20:1(11Z)/20:4(8Z,11Z,14Z,17Z)) (SMP0073740); De Novo Triacylglycerol Biosynthesis TG(15:0/20:1(11Z)/20:5(5Z,8Z,11Z,14Z,17Z)) (SMP0073741); De Novo Triacylglycerol Biosynthesis TG(15:0/20:1(11Z)/22:0) (SMP0073742); De Novo Triacylglycerol Biosynthesis TG(15:0/20:1(11Z)/22:1(13Z)) (SMP0073743); De Novo Triacylglycerol Biosynthesis TG(15:0/20:1(11Z)/22:2(13Z,16Z)) (SMP0073744); De Novo Triacylglycerol Biosynthesis TG(15:0/20:1(11Z)/22:4(7Z,10Z,13Z,16Z)) (SMP0073745); De Novo Triacylglycerol Biosynthesis TG(15:0/20:1(11Z)/22:5(4Z,7Z,10Z,13Z,16Z)) (SMP0073746)